Reaction: ATP + L-Histidine + beta-Alanine <-> Diphosphate + AMP + Carnosine (SABIO-RK)
Pathways: Alanine, aspartate and glutamate metabolism; beta-Alanine metabolism; Histidine metabolism; Metabolic pathways
KEGG Reaction: R01164
MetaNetX Reaction: MNXR146768

Gallus gallus: carnosine synthase (EC 6.3.2.11). Source: Purification and characterization of carnosine synthetase from mouse olfactory bulbs (PMID 100576).
  - L-Histidine + beta-Alanine + ATP => AMP + Diphosphate + Carnosine; tissue breast muscle; inhibited by 3-Methylhistidine; rate law Competitive inhibition; pH 7.5, 37 °C; concentration(3-Methylhistidine) 0.0002 M, Km(L-Histidine) 3.8e-06 M, concentration(L-Histidine) 3e-05 M, concentration(ATP) 0.004 M, concentration(beta-Alanine) 0.1 M, Ki(3-Methylhistidine) 1.01e-05 M
  - ATP + beta-Alanine + L-Histidine => Carnosine + Diphosphate + AMP; tissue breast muscle; inhibited by N(pai)-Methyl-L-histidine; rate law Competitive inhibition; pH 7.5, 37 °C; Ki(N(pai)-Methyl-L-histidine) 1.18e-05 M, concentration(ATP) 0.004 M, concentration(beta-Alanine) 0.1 M, concentration(N(pai)-Methyl-L-histidine) 0.0002 M, concentration(L-Histidine) 3e-05 M, Km(L-Histidine) 3.8e-06 M
  - ATP + beta-Alanine + L-Histidine => Carnosine + Diphosphate + AMP; tissue breast muscle; inhibited by 3-Methylhistidine; rate law Competitive inhibition; pH 7.5, 37 °C; Ki(3-Methylhistidine) 8.4e-06 M, concentration(3-Methylhistidine) 0.0002 M, concentration(ATP) 0.004 M, Km(L-Histidine) 3.8e-06 M, concentration(beta-Alanine) 0.1 M, concentration(L-Histidine) 3e-05 M
  - beta-Alanine + L-Histidine + ATP => Diphosphate + AMP + Carnosine; tissue breast muscle; inhibited by N(pai)-Methyl-L-histidine; rate law Competitive inhibition; pH 7.5, 37 °C; concentration(ATP) 0.004 M, Ki(N(pai)-Methyl-L-histidine) 1.3e-05 M, concentration(beta-Alanine) 0.1 M, Km(L-Histidine) 3.8e-06 M, concentration(N(pai)-Methyl-L-histidine) 0.0002 M, concentration(L-Histidine) 3e-05 M
Homo sapiens: carnosine synthase (EC 6.3.2.11). Source: Regional distribution of homocarnosine, homocarnosine-carnosine synthetase and homocarnosinase in human brain (PMID 448355).
  - L-Histidine + ATP + beta-Alanine => AMP + Carnosine + Diphosphate; tissue temporal cortex; rate law Michaelis-Menten; pH 7.4, 37 °C; concentration(beta-Alanine) 0 to 0.01 M, concentration(ATP) 0.004 M, Vmax 8.611e-12 mol s^-1 g^-1, Km(beta-Alanine) 0.0018 M
Mus musculus: carnosine synthase (EC 6.3.2.11). Source: Purification and characterization of carnosine synthetase from mouse olfactory bulbs (PMID 100576).
  - beta-Alanine + ATP + L-Histidine => Carnosine + Diphosphate + AMP; tissue olfactory bulb; inhibited by N(pai)-Methyl-L-histidine; rate law Competitive inhibition; pH 7.5, 37 °C; Ki(N(pai)-Methyl-L-histidine) 0.000694 M, Km(L-Histidine) 1.66e-05 M, concentration(L-Histidine) 3e-05 M, concentration(ATP) 0.004 M, concentration(beta-Alanine) 0.1 M, concentration(N(pai)-Methyl-L-histidine) 0.002 M
  - beta-Alanine + ATP + L-Histidine => Carnosine + Diphosphate + AMP; tissue olfactory bulb; inhibited by 3-Methylhistidine; rate law Competitive inhibition; pH 7.5, 37 °C; Km(L-Histidine) 1.66e-05 M, concentration(3-Methylhistidine) 0.002 M, concentration(ATP) 0.004 M, concentration(L-Histidine) 3e-05 M, Ki(3-Methylhistidine) 0.001005 M, concentration(beta-Alanine) 0.1 M
  - ATP + L-Histidine + beta-Alanine => AMP + Carnosine + Diphosphate; tissue olfactory bulb; inhibited by N(pai)-Methyl-L-histidine; rate law Competitive inhibition; pH 7.5, 37 °C; Km(L-Histidine) 1.63e-05 M, concentration(L-Histidine) 3e-05 M, concentration(beta-Alanine) 0.1 M, concentration(ATP) 0.004 M, Ki(N(pai)-Methyl-L-histidine) 0.000754 M, concentration(N(pai)-Methyl-L-histidine) 0.002 M
  - ATP + L-Histidine + beta-Alanine => Diphosphate + Carnosine + AMP; tissue olfactory bulb; inhibited by 3-Methylhistidine; rate law Competitive inhibition; pH 7.5, 37 °C; concentration(ATP) 0.004 M, concentration(beta-Alanine) 0.1 M, Km(L-Histidine) 1.63e-05 M, Ki(3-Methylhistidine) 0.000667 M, concentration(3-Methylhistidine) 0.002 M, concentration(L-Histidine) 3e-05 M
  - beta-Alanine + ATP + L-Histidine => Diphosphate + AMP + Carnosine; tissue olfactory epithelium; inhibited by N(pai)-Methyl-L-histidine; rate law Competitive inhibition; pH 7.5, 37 °C; concentration(N(pai)-Methyl-L-histidine) 0.002 M, Ki(N(pai)-Methyl-L-histidine) 0.000875 M, Km(L-Histidine) 1.85e-05 M, concentration(beta-Alanine) 0.1 M, concentration(L-Histidine) 3e-05 M, concentration(ATP) 0.004 M
  - ATP + L-Histidine + beta-Alanine => AMP + Carnosine + Diphosphate; tissue olfactory bulb; inhibited by N(pai)-Methyl-L-histidine; rate law Competitive inhibition; pH 7.5, 37 °C; concentration(beta-Alanine) 0.1 M, concentration(N(pai)-Methyl-L-histidine) 0.002 M, Ki(N(pai)-Methyl-L-histidine) 0.000907 M, concentration(ATP) 0.004 M, Km(L-Histidine) 1.63e-05 M, concentration(L-Histidine) 3e-05 M
  - L-Histidine + ATP + beta-Alanine => Carnosine + AMP + Diphosphate; tissue olfactory bulb; inhibited by 3-Methylhistidine; rate law Competitive inhibition; pH 7.5, 37 °C; concentration(L-Histidine) 3e-05 M, Km(L-Histidine) 1.63e-05 M, Ki(3-Methylhistidine) 0.001515 M, concentration(beta-Alanine) 0.1 M, concentration(ATP) 0.004 M, concentration(3-Methylhistidine) 0.002 M
  - ATP + beta-Alanine + L-Histidine => Diphosphate + Carnosine + AMP; tissue skeletal muscle; inhibited by N(pai)-Methyl-L-histidine; rate law Competitive inhibition; pH 7.5, 37 °C; concentration(ATP) 0.004 M, Ki(N(pai)-Methyl-L-histidine) 0.000703 M, concentration(L-Histidine) 3e-05 M, concentration(beta-Alanine) 0.1 M, concentration(N(pai)-Methyl-L-histidine) 0.002 M, Km(L-Histidine) 1.7e-05 M
  - ATP + L-Histidine + beta-Alanine => Diphosphate + AMP + Carnosine; tissue skeletal muscle; inhibited by 3-Methylhistidine; rate law Competitive inhibition; pH 7.5, 37 °C; concentration(L-Histidine) 3e-05 M, concentration(3-Methylhistidine) 0.002 M, Ki(3-Methylhistidine) 0.001319 M, Km(L-Histidine) 1.7e-05 M, concentration(ATP) 0.004 M, concentration(beta-Alanine) 0.1 M
Rattus norvegicus: carnosine synthase (EC 6.3.2.11). Source: Regional and subcellular distribution of homocarnosine-carnosine synthetase in the central nervous system of rats (PMID 621500).
  - ATP + L-Histidine + beta-Alanine => AMP + Diphosphate + Carnosine; tissue cerebellum; pH 7.4; Km(beta-Alanine) 0.00149 M
  - ATP + beta-Alanine + L-Histidine => Diphosphate + AMP + Carnosine; tissue spinal cord; pH 7.4; Km(beta-Alanine) 0.00105 M
  - L-Histidine + beta-Alanine + ATP => AMP + Carnosine + Diphosphate; tissue olfactory bulb; pH 7.4; Km(beta-Alanine) 0.00101 M